EC 2.6.1.49: dihydroxyphenylalanine transaminase (BRENDA)
Reaction: L-Dopa + 2-oxoglutarate = 3,4-Dihydroxyphenylpyruvate + L-glutamate
Class: Transferases > Transferring nitrogenous groups > Transaminases
Synonyms: aminotransferase, dihydroxyphenylalanine, aspartate-DOPP transaminase, ADT, dihydroxyphenylalanine aminotransferase, dopa aminotransferase, dopa transaminase, glutamate-DOPP transaminase, GDT, L-dopa transaminase, phenylalanine-DOPP transaminase, PDT
BRENDA pathways: (S)-reticuline biosynthesis; tyrosine metabolism
KEGG pathways: Biosynthesis of secondary metabolites; Isoquinoline alkaloid biosynthesis; Novobiocin biosynthesis; Phenylalanine, tyrosine and tryptophan biosynthesis; Tyrosine metabolism; Ubiquinone and other terpenoid-quinone biosynthesis
MetaCyc pathways: (S)-reticuline biosynthesis I; (S)-reticuline biosynthesis II; 3-(4-hydroxyphenyl)pyruvate biosynthesis; 4-hydroxybenzoate biosynthesis I (eukaryotes); L-tyrosine biosynthesis I; L-tyrosine degradation I; L-tyrosine degradation II; L-tyrosine degradation III; L-tyrosine degradation IV (to 4-methylphenol); L-tyrosine degradation V (reductive Stickland reaction); atromentin biosynthesis; rosmarinic acid biosynthesis I; rosmarinic acid biosynthesis II

Fonnum, F.; Larsen, K. Purification and properties of dihydroxyphenylalanine transaminase from guinea pig brain (1965), J. Neurochem., 12, 589-598.
Organisms: Cavia porcellus
Substrates and products: 3-(3,4-dihydroxyphenyl)-L-alanine + 2-oxoglutarate -> 3-(3,4-dihydroxyphenyl)pyruvate + L-glutamate (i.e. L-dopa; product: i.e. DOPP); 3-(3,4-dihydroxyphenyl)-L-alanine + 2-oxoglutarate -> 3-(3,4-dihydroxyphenyl)pyruvate + L-glutamate (most effective amino acceptor; product: i.e. DOPP); 3-(3,4-dihydroxyphenyl)-L-alanine + oxaloacetic acid -> 3-(3,4-dihydroxyphenyl)pyruvate + L-aspartate (i.e. L-Dopa, 10% of activity with 2-oxoglutarate); L-tyrosine + 2-oxoglutarate -> 3-(4-hydroxyphenyl)-2-oxopropanoate + L-glutamate (8% of activity with L-Dopa)
Activators (+): pyridoxal phosphate (a pyridoxal phosphate protein, Km: 0.016 mM)
Inhibitors (-): iodoacetic acid (1 mM, 75% inhibition); KCN (1 mM, 93% inhibition, pyridoxal 5'-phosphate protects); p-chloromercuriphenyl sulfonic acid (0.02 mM, 92% inhibition, addition of 1 mM glutathione protects to 100%)
KM: 0.48 mM for 2-oxoglutarate (pH 8.2, 37°C); 41 mM for L-Dopa (pH 8.2, 37°C)
Specific activity: 0.0366 µmol/min/mg
Source tissue: brain
pH optimum: 8.2
pH range: 7-9 (approx. 35% of maximal activity at pH 7.0, approx. 60% of activity at pH 9.0)
Temperature optimum: 37 °C (assay at)
Thermal stability: pyridoxal phosphate, Ca2+, Mg2+ or Mn2+ protects against heat inactivation; 55 °C (6 min, pH 7.0, stable)
Stability: pyridoxal phosphate, Ca2+, Mg2+ or Mn2+ protects against heat inactivation
Purification: ammonium sulfate, 52°C, calcium phosphate gel, alumina C, Sephadex G-200

Waterhouse, M.J.; Chia, Y.C.; Lees, G.J. Inhibition of human and rat hepatic aminotransferase activity with L-3,4-dihydroxyphenylalanine by inhibitors of peripheral aromatic amino acid decarboxylase (1979), Mol. Pharmacol., 15, 108-114.
Organisms: Homo sapiens, Rattus norvegicus
Substrates and products: 3-(3,4-dihydroxyphenyl)-L-alanine + 2-oxoglutarate -> 3-(3,4-dihydroxyphenyl)pyruvate + L-glutamate (i.e. L-dopa; product: i.e. DOPP) [Homo sapiens, Rattus norvegicus]; 3-(3,4-dihydroxyphenyl)-L-alanine + 3-phenylpyruvate -> 3-(3,4-dihydroxyphenyl)pyruvate + L-phenylalanine (i.e. L-dopa) [Homo sapiens, Rattus norvegicus]; L-tyrosine + 2-oxoglutarate -> 3-(4-hydroxyphenyl)-2-oxopropanoate + L-glutamate (8% of activity with L-Dopa) [Homo sapiens, Rattus norvegicus]
Inhibitors (-): 3-hydroxy-4-benzyloxyamine dihydrogen phosphate (NSD 1055, up to 30 mM) [Homo sapiens, Rattus norvegicus]; carbidopa (MK 486, inhibition is more marked if 2-oxoglutarate is used as amino group acceptor rather than phenylpyruvate, pyridoxal 5'-phosphate protects) [Rattus norvegicus]; not inhibited by benserazide [Homo sapiens, Rattus norvegicus]
Source tissue: liver [Homo sapiens, Rattus norvegicus]

Nagasaki, T.; Sugita, M.; Fukawa, H.; Lin, H.T. DOPA production with Enterobacter cloacae NB 320 by transaminase reaction (1975), Agric. Biol. Chem., 39, 363-369.
Organisms: Enterobacter cloacae, Enterobacter cloacae NB 320
Protein: NB 320 [Enterobacter cloacae, Enterobacter cloacae NB 320]
Substrates and products: 3-(3,4-dihydroxyphenyl)pyruvate + L-aspartate -> 3,4-dihydroxy-L-phenylalanine + oxaloacetate (aspartate-3,4-dihydroxyphenylpyruvate transaminase, ADT; product: i.e. L-dopa) [Enterobacter cloacae, Enterobacter cloacae NB 320]; 3-(3,4-dihydroxyphenyl)pyruvate + L-glutamate -> 3-(3,4-dihydroxyphenyl)-L-alanine + 2-oxoglutarate (glutamate-3,4-dihydroxyphenylpyruvate transaminase, GDT; product: i.e. L-dopa) [Enterobacter cloacae, Enterobacter cloacae NB 320]; 3-(3,4-dihydroxyphenyl)pyruvate + L-phenylalanine -> 3,4-dihydroxy-L-phenylalanine + 3-phenylpyruvate (phenylalanine-3,4-dihydroxyphenylpyruvate transaminase, PDT; product: i.e. L-dopa) [Enterobacter cloacae, Enterobacter cloacae NB 320]
pH optimum: 7.4 (PDT) [Enterobacter cloacae]; 8.5 (GDT, PDT) [Enterobacter cloacae]
Temperature optimum: 45 °C [Enterobacter cloacae]
Temperature range: 35-55 °C (approx. 40% of maximal activity at 35°C, approx. 90% of maximal activity at 55°C) [Enterobacter cloacae]
pH stability: 8-8.5 (45°C, 30 min, enzyme GDT stable) [Enterobacter cloacae]
Thermal stability: 30-40 °C (15 min, heat activation, enzyme GDT) [Enterobacter cloacae]; 60 °C (15 min, complete loss of activity, enzyme GDT) [Enterobacter cloacae]

Nagasaki, T.; Sugita, M.; Fukawa, H. Studies on DOPA transaminase of Alcaligenes faecalis (1973), Agric. Biol. Chem., 37, 1701-1706.
Organisms: Alcaligenes faecalis, Alcaligenes faecalis IAM 1015
Protein: IAM 1015 [Alcaligenes faecalis, Alcaligenes faecalis IAM 1015]
Substrates and products: 3-(3,4-dihydroxyphenyl)pyruvate + L-aspartate -> 3,4-dihydroxy-L-phenylalanine + oxaloacetate (aspartate-3,4-dihydroxyphenylpyruvate transaminase, ADT; product: i.e. L-dopa) [Alcaligenes faecalis, Alcaligenes faecalis IAM 1015]; 3-(3,4-dihydroxyphenyl)pyruvate + L-glutamate -> 3-(3,4-dihydroxyphenyl)-L-alanine + 2-oxoglutarate (glutamate-3,4-dihydroxyphenylpyruvate transaminase, GDT; product: i.e. L-dopa) [Alcaligenes faecalis, Alcaligenes faecalis IAM 1015]; 3-(3,4-dihydroxyphenyl)pyruvate + L-phenylalanine -> 3,4-dihydroxy-L-phenylalanine + 3-phenylpyruvate (phenylalanine-3,4-dihydroxyphenylpyruvate transaminase, PDT; product: i.e. L-dopa) [Alcaligenes faecalis, Alcaligenes faecalis IAM 1015]
Inhibitors (-): Al3+ (strong inhibition) [Alcaligenes faecalis]; Co2+ (weak inhibition) [Alcaligenes faecalis]; Cu2+ (strong inhibition) [Alcaligenes faecalis]; Fe2+ (strong inhibition) [Alcaligenes faecalis]; Ni2+ (inhibition of ADT and GDT, not PDT) [Alcaligenes faecalis]; Zn2+ (weak inhibition) [Alcaligenes faecalis]
pH optimum: 7.4 (GDT) [Alcaligenes faecalis]; 9-10 (ADT) [Alcaligenes faecalis]; 9.5 (PDT) [Alcaligenes faecalis]
pH stability: 8 (45°C, 30 min, enzyme GDT stable) [Alcaligenes faecalis]; 8.5-9 (45°C, 30 min, enzyme PDT stable) [Alcaligenes faecalis]
Thermal stability: 60 °C (15 min, complete loss of activity, enzyme GDT) [Alcaligenes faecalis]

Wu, M.; Zhou, X.J.; Konno, R.; Wang, Y.X. D-dopa is unidirectionally converted to L-dopa by D-amino acid oxidase, followed by dopa transaminase (2006), Clin. Exp. Pharmacol. Physiol., 33, 1042-1046.
Organisms: Rattus norvegicus
Substrates and products: 3-(3,4-dihydroxyphenyl)-L-alanine + oxaloacetic acid -> 3-(3,4-dihydroxyphenyl)pyruvate + L-aspartate
Inhibitors (-): carbidopa (0.75 mM, significant decrease of activity)
Source tissue: kidney
Names used: dopa transaminase